EC 1.1.1.140: sorbitol-6-phosphate 2-dehydrogenase

Reaction catalysed:
- D-sorbitol 6-phosphate + NAD(+) = beta-D-fructose 6-phosphate + NADH + H(+)
Other names: glucitol-6-phosphate dehydrogenase; ketosephosphate reductase
Class: Oxidoreductases (EC 1.-.-.-) > Acting on the CH-OH group of donors (EC 1.1.-.-) > With NAD(+) or NADP(+) as acceptor (EC 1.1.1.-)
Rhea reactions: D-sorbitol 6-phosphate + NAD(+) = beta-D-fructose 6-phosphate + NADH + H(+) (RHEA:19837)
Pathways recorded on its proteins:
- Carbohydrate metabolism; D-sorbitol degradation; D-fructose 6-phosphate from D-sorbitol 6-phosphate (2)

Swiss-Prot proteins (2 in 2 organisms):
- Escherichia coli (strain K12): srlD (P05707)
- Klebsiella pneumoniae: sorD (P37079)
